# AFDN
Type: protein
Organism: Homo sapiens
Identifier: P55196
Protein name: Afadin

Targets:
1. AFDN up-regulates the activity of RIN1 by binding. PMID 10545207
2. AFDN up-regulates the activity of RIT1 by binding. PMID 10545207